Organism: Homo sapiens

Regulation collected from pathway and interaction resources:
AR (Androgen receptor) regulates transcription of [this gene product] [HTRIdb; PMID 20610535]
FOXP3 (Forkhead box protein P3) regulates transcription of [this gene product] [HTRIdb; PMID 20554955]
HIF1A (Hypoxia-inducible factor 1-alpha) induces transcription of [this gene product] [DoRothEA-A, HTRIdb, TFe, DoRothEA confidence A; PMID 19828020]
hsa-miR-34a targets the mRNA of [this gene product] [miRTarBase; PMID 23426265]
hsa-miR-383-5p targets the mRNA of [this gene product] [miRTarBase; PMID 24462707]
Binding partners, no direction known: PPP1CA [HINT, HPRD, IntAct, LMPID, Lit-BM-17, SPIKE; PMID 10637318, 12574161, 12914669, 20516061, 28330616, 33961781, 9461602, 15231748, 26186194]

Intercellular roles and location: intracellular

Target: PPP1R10
Identifier: Q96QC0
Protein name: Serine/threonine-protein phosphatase 1 regulatory subunit 10